Organism: Homo sapiens

Regulation collected from pathway and interaction resources:
- CDC42BPA (Serine/threonine-protein kinase MRCK alpha) inhibits [this gene product] [HPRD, HPRD-phos, PhosphoSite, SIGNOR, iPTMnet; PMID 11399775, 18077418]
- ROCK2 (Rho-associated protein kinase 2) acts on [this gene product] [dbPTM; PMID 11399775, 17525332]
- ATM (Serine-protein kinase ATM) acts on [this gene product] [SPIKE; PMID 17525332]
- PRKAA1+PRKAA2+PRKAB1+PRKAB2+PRKAG1+PRKAG2+PRKAG3 complex inhibits [this gene product] [SIGNOR; PMID 22137581]
- PRKAA2 (5'-AMP-activated protein kinase catalytic subunit alpha-2) inhibits [this gene product] [HPRD, PhosphoSite, SIGNOR, iPTMnet; PMID 22137581]
- PRKAG2 (5'-AMP-activated protein kinase subunit gamma-2) acts on [this gene product] [SIGNOR; PMID 22137581]
- Signalling regulators without a cited paper, each acts on [this gene product]: CDK2, PRKAA1 [PhosphoSite, iPTMnet]
- Phosphorylation at Ser452 by PRKAG2 [HPRD, PhosphoSite, SIGNOR; PMID 22137581]; PRKAG1 [HPRD, PhosphoSite, SIGNOR; PMID 22137581]; PRKAG3 [HPRD, PhosphoSite, SIGNOR; PMID 22137581]; PRKAA1 [HPRD, PhosphoSite, SIGNOR; PMID 22137581]; PRKAB1 [HPRD, PhosphoSite, SIGNOR; PMID 22137581]; PRKAB2 [HPRD, PhosphoSite, SIGNOR; PMID 22137581]; PRKAA2 [HPRD, PhosphoSite, SIGNOR; PMID 22137581]
- Phosphorylation at Ser509 by CDK2 [PhosphoSite]
- Phosphorylation at Thr560 by ROCK2 [dbPTM; PMID 11399775, 17525332]; CDC42BPA [HPRD, KEA, PhosphoSite, SIGNOR; PMID 11399775, 18077418]
- Binding partners, no direction known: IL16 [HPRD, InnateDB, Lit-BM-17, SPIKE; PMID 12923170, 16189514]; MPRIP [HINT, HPRD, Lit-BM-17, SPIKE; PMID 14506264, 15469989, 16243315]; MYL2 [HPRD, SPIKE; PMID 11399775, 16189514]; PAFAH1B2 [HPRD, SPIKE; PMID 16169070]; PPP1CB [HINT, HPRD, SPIKE; PMID 27880917, 28330616, 11399775, 16189514]; SMAD3 [InnateDB, Lit-BM-17; PMID 21988832]

Intercellular roles and location: intracellular
NetPath pathways: Thymic stromal lymphopoietin (TSLP)

Target: PPP1R12C
Identifier: Q9BZL4
Protein name: Protein phosphatase 1 regulatory subunit 12C